MNXR168656: reaction in the MetaNetX namespace

Reaction: (4R)-hydroxysphinganine (MNXM1104918) + (9Z)-octadecenoate (MNXM1364393) = N-(9Z-octadecenoyl)-(4R)-hydroxysphinganine (MNXM147178) + H2O (WATER)
Mass and charge balanced.

The same reaction in each source database:
- Rhea 45368: N-(9Z-octadecenoyl)-(4R)-hydroxysphinganine + H2O = (4R)-hydroxysphinganine + (9Z)-octadecenoate
